Organism: Macrococcoides caseolyticum (strain JCSC5402) (Macrococcus caseolyticus)

Sub-pathway: CTP from cytidine
Step 1 of 3: Uridine kinase, gene udk (MCCL_1250), UniProt B9E6Y9, EC 2.7.1.48
  uridine + ATP = UMP + ADP + H(+) [RHEA:16825]
  cytidine + ATP = CMP + ADP + H(+) [RHEA:24674]
  Location: Cytoplasm
  Evidence for the pathway: by sequence model

Pathway: CTP biosynthesis via salvage pathway (pyrimidine metabolism) in Macrococcoides caseolyticum (strain JCSC5402) (Macrococcus caseolyticus).
